Golim4 (MGI:MGI:1920374)
Organism: Mus musculus
Type: Gene Ontology causal activity model

Annotated activities:
- Golim4 has no recorded molecular function [no data found: GO_REF:0000015]
- Golim4 has no recorded biological process [no data found: GO_REF:0000015]
Other statements:
- Golim4 (located in Golgi apparatus) [sequence orthology: GO_REF:0000008]
- Golim4 (located in membrane) [sequence orthology: GO_REF:0000008]